Transferred to 2.7.11.28
EC 2.7.1.132
Class: Transferases > Transferring phosphorus-containing groups > Phosphotransferases with an alcohol group as acceptor

Comment:
- Transferred entry: tropomyosin kinase. Now EC 2.7.11.28, tropomyosin kinase

History:
- EC 2.7.1.132 created 1990, deleted 2005
